MTOR Pathway in Pluripotent Stem Cells: Lessons for Understanding Cancer Cell Dormancy
The mTOR Pathway in Pluripotent Stem Cells: Lessons for Understanding Cancer Cell Dormancy. Bashar A. Alhasan, et al. Membranes (Basel). 2021 Nov;11(11):858. PMC8620939, F3

Schematic representation of the key regulation of the mTOR pathway in ESCs during the transition from the naive state to the primed state and vice versa. A high level of autophagy in naive ESCs is maintained by two linked transcriptional modules FOXOs and TFEB/TFE3, which are under the control of AMPK kinase. The mTOR pathway is downregulated and does not interfere with TFEB/TFE3 nuclear localization. Activated FLCN pathway disintegrates AMPK-dependent regulation of autophagy and, as a GTPase activating protein, it recruits mTORC1 and TFEB/TFE3 to lysosomes where mTORC1 inhibits the latter. mTORC1 is activated on lysosomes by Rag and Rheb GTPases and triggers anabolic processes.

Text mining of the figure suggests these Homo sapiens genes: MTOR, TFEB, TFE3, FLCN
